(+)-germacrene D synthase
Rhea reaction RHEA:30427

Enzyme classification: EC 4.2.3.77, (+)-germacrene D synthase
Equation: (2E,6E)-farnesyl diphosphate = (+)-germacrene D + diphosphate
Left side:
- (2E,6E)-farnesyl diphosphate [2-trans,6-trans-farnesyl diphosphate(3−)]: CHEBI:175763; formula C15H25O7P2, charge -3; SMILES CC(C)=CCC/C(C)=C/CC/C(C)=C/COP(=O)([O-])OP(=O)([O-])[O-]
Right side:
- (+)-germacrene D: CHEBI:49046; formula C15H24, charge 0; SMILES C=C1/C=C/[C@@H](C(C)C)CC/C(C)=C/CC1
- diphosphate [diphosphate(3−)]: CHEBI:33019; formula HO7P2, charge -3; SMILES O=P([O-])([O-])OP(=O)([O-])O
Reaction SMILES (left to right): CC(C)=CCC/C(C)=C/CC/C(C)=C/COP(=O)([O-])OP(=O)([O-])[O-]>>C=C1/C=C/[C@@H](C(C)C)CC/C(C)=C/CC1.O=P([O-])([O-])OP(=O)([O-])O
Status: approved, chemically balanced.
Cross-references: MetaCyc RXN-8939; KEGG R09558
Comment: Published in: Mechanisms of the biosynthesis of sesquiterpene enantiomers (+)- and (-)-germacrene D in Solidago canadensis Schmidt, C.O.; Bouwmeester, H.J.; Franke, S.; Konig, W.A.; Chirality 11, 353-362 (1999).
Specific form of: (2E,6E)-farnesyl diphosphate = germacrene D + diphosphate (RHEA:68716)

Enzymes curated in Swiss-Prot (4 proteins, 3 organisms):
- Selaginella moellendorffii (Gemmiferous spikemoss) (Kungiselaginella moellendorffii): SELMODRAFT_412756, (+)-germacrene D synthase (D8RLD3; experimental; PMID:22908266)
- Zea mays (Maize): TPS8, Alpha-copaene synthase (Q29VN3; physiological direction left-to-right; experimental; PMID:21607717); TPS10, (E)-beta-farnesene synthase (Q2NM15; physiological direction left-to-right; experimental; PMID:16418295)
- Zingiber officinale (Ginger) (Amomum zingiber): (+)-germacrene D synthase (Q0VHD6; experimental; PMID:16839518)

Literature: PMID:16839518, PMID:22908266
